EC 2.4.1.357: phlorizin synthase (BRENDA)
Synonyms: MdPGT1, P2'GT, PGT, PGT1, Ph-4'-OGT, phloretin-2'-O-glycosyltransferase, phloretin-specific glycosyltransferase, UDP-glucose:phloretin 2'-O-glycosyltransferase, UDP-glucose:phloretin 4'-O-glycosyltransferase, UGT88F1, UGT88F8
KEGG pathways: Biosynthesis of secondary metabolites; Flavone and flavonol biosynthesis; Flavonoid biosynthesis
MetaCyc pathways: eupatolitin 3-O-glucoside biosynthesis; flavonol acylglucoside biosynthesis I - kaempferol derivatives; flavonol acylglucoside biosynthesis III - quercetin derivatives; kaempferol gentiobioside biosynthesis; kaempferol glycoside biosynthesis (Arabidopsis); kaempferol triglucoside biosynthesis; luteolin glycosides biosynthesis; naringenin glycoside biosynthesis; phloridzin biosynthesis; quercetin diglycoside biosynthesis (pollen-specific); quercetin gentiotetraside biosynthesis; quercetin glucoside biosynthesis (Allium); quercetin glycoside biosynthesis (Arabidopsis); quercetin triglucoside biosynthesis; rutin biosynthesis

Jugde, H.; Nguy, D.; Moller, I.; Cooney, J.M.; Atkinson, R.G. Isolation and characterization of a novel glycosyltransferase that converts phloretin to phlorizin, a potent antioxidant in apple (2008), FEBS J., 275, 3804-3814 .
Organisms: Malus domestica
Natural substrates and products: UDP-alpha-D-glucose + phloretin -> UDP + phlorizin
Substrates and products: no activity with caffeic acid, catechin, chlorogenic acid, 2-coumaric acid, 3-coumaric acid, 4-coumaric acid, cyanidin, 3-3,4 dihydroxyphenyl propionic acid, epicatechin, 3-hydroxybenzoic acid, naringenin, protocatechuic acid, quercetin and rutin; UDP-alpha-D-galactose + phloretin -> ?; UDP-alpha-D-xylose + phloretin -> ?
Metals and ions: the enzyme activity is not affected by the addition of divalent cations (Mg2+ or Mn2+, 0-25 mM) or monovalent cations (Na+, 0-100 mM or K+, 0-10 mM)
KM: 0.013 mM for UDP-alpha-D-glucose (at pH 7.5 and 30°C); 0.62 mM for phloretin (at pH 7.5 and 30°C)
kcat: 0.0972 s-1 for phloretin (at pH 7.5 and 30°C)
Source tissue: bud; flower (highest expression); fruit; leaf; phloem; root; seed; shoot; xylem
Subunits: x * 53500, calculated from amino acid sequence; x * 59000, His6-tagged enzyme, SDS-PAGE
pH optimum: 7.7
pH range: 7-8 (the enzyme shows significant activity from pH 7.0-8.0. Activity decreases to 20% at pH 6.0 and 9.0 and less than 5% at pH 5.0 and 10.0, respectively)
Temperature optimum: 25 °C
Temperature range: 15-50 °C
pI: 5.8 (calculated from amino acid sequence)
Cloning: expressed in Escherichia coli BL21-Codon-Plus-RIL cells
Purification: His-Trap column chromatography and Superdex 200 gel filtration
Names used: PGT1

Gutmann, A.; Bungaruang, L.; Weber, H.; Leypold, M.; Breinbauer, R.; Nidetzky, B. Towards the synthesis of glycosylated dihydrochalcone natural products using glycosyltransferase-catalysed cascade reactions (2014), Green Chem., 16, 4417-4425 .
Organisms: Malus domestica
Natural substrates and products: UDP-alpha-D-glucose + phloretin -> UDP + phlorizin

Yahyaa, M.; Davidovich-Rikanati, R.; Eyal, Y.; Sheachter, A.; Marzouk, S.; Lewinsohn, E.; Ibdah, M. Identification and characterization of UDP-glucose phloretin 4'-O-glycosyltransferase from Malus x domestica Borkh (2016), Phytochemistry, 130, 47-55 .
Organisms: Malus domestica
Natural substrates and products: UDP-alpha-D-glucose + phloretin <=> UDP + trilobatin (100% activity)
Substrates and products: no activity with UDP-galactose, epicatechin, cyaniding, 4-coumaric acid, and caffeic acid; UDP-alpha-D-glucose + butein <=> UDP + butein-4'-O-glucoside (23% activity compared to phloretin); UDP-alpha-D-glucose + naringenin <=> UDP + naringenin-7-O-glucoside (22% activity compared to phloretin); UDP-alpha-D-glucose + phlorizin <=> UDP + ? (13% activity compared to phloretin); UDP-alpha-D-glucose + quercetin <=> UDP + quercetin-7-O-glucoside (20% activity compared to phloretin); UDP-alpha-D-glucose + trilobatin <=> UDP + ? (12% activity compared to phloretin)
Metals and ions: Mg2+, Mn2+, Ca+ and K+ do not affect enzyme activity
KM: 0.02611 mM for phloretin (at pH 7.5 and 30°C); 1.19203 mM for UDP-alpha-D-glucose (at pH 7.5 and 30°C)
kcat: 0.0943 s-1 for UDP-alpha-D-glucose (at pH 7.5 and 30°C); 0.0994 s-1 for phloretin (at pH 7.5 and 30°C)
kcat/KM: 0.079 mM-1 s-1 for UDP-alpha-D-glucose (at pH 7.5 and 30°C); 0.381 mM-1 s-1 for phloretin (at pH 7.5 and 30°C)
Source tissue: fruit
pH optimum: 9
pH range: 7-9 (significant activity at pH 7.0-9.0. Activity decreases to 17% at pH 6.0 and less than 5% at pH 10.0)
Temperature optimum: 40 °C
Temperature range: 25-45 °C (significant activity between 25 and 45°C)
Cloning: expressed in Escherichia coli BL21(DE3) cells
Names used: Ph-4'-OGT; UDP-glucose:phloretin 4'-O-glycosyltransferase

Gosch, C.; Halbwirth, H.; Stich, K. Phloridzin biosynthesis, distribution and physiological relevance in plants (2010), Phytochemistry, 71, 838-843 .
Organisms: Malus domestica
Natural substrates and products: UDP-alpha-D-glucose + phloretin -> UDP + phlorizin (specific substrate)
Source tissue: fruit
Names used: P2'GT; UDP-glucose:phloretin 2'-O-glycosyltransferase

Dare, A.; Yauk, Y.; Tomes, S.; McGhie, T.; Rebstock, R.; Cooney, J.; Atkinson, R. Silencing a phloretin-specific glycosyltransferase perturbs both general phenylpropanoid biosynthesis and plant development (2017), Plant J., 91, 237-250 .
Organisms: Malus domestica
Protein: UGT88F1 (B3TKC8)
Natural substrates and products: UDP-alpha-D-glucose + phloretin -> UDP + phlorizin
Function: malfunction (enzyme-knockdown lines are severely dwarfed, with greatly reduced internode lengths, narrow lanceolate leaves, and changes in leaf and fruit cellular morphology)
Source tissue: fruit; leaf
Names used: PGT; phloretin-specific glycosyltransferase; UGT88F1

Zhang, T.; Liang, J.; Wang, P.; Xu, Y.; Wang, Y.; Wei, X.; Fan, M. Purification and characterization of a novel phloretin-2'-O-glycosyltransferase favoring phloridzin biosynthesis (2016), Sci. Rep., 6, 35274 .
Organisms: Malus domestica
Protein: UGT88F1 (D3UAG5) (cultivar Golden Delicious)
Natural substrates and products: UDP-alpha-D-glucose + phloretin -> UDP + phlorizin
Substrates and products: ADP-alpha-D-glucose + phloretin -> ADP + phlorizin; ADP-alpha-D-glucose + quercetin -> ADP + isoquercitrin; UDP-alpha-D-galactose + quercetin -> UDP + hyperoside; UDP-alpha-D-glucose + isoliquiritigenin -> UDP + isoliquiritin; UDP-alpha-D-glucose + kaempferol -> UDP + astragalin; UDP-alpha-D-glucose + luteolin -> UDP + cynaroside; UDP-alpha-D-glucose + quercetin -> UDP + quercetin-3-O-glucoside
Metals and ions: Fe2+ (119.43% activity at 5 mM); Mg2+ (130.35% activity at 2 mM)
Activators (+): not influenced by 20% (v/v) methanol, 20% (v/v) dimethyl sulfoxide, 5% (v/v) glycerol, 0.5 mM 4-(2-aminoethyl) benzenesulfonyl fluoride, 5 mM beta-mercaptoethanol, 5 mM dithiohtreitol, 0.5 mM NaCl, and 5 mM EDTA
Inhibitors (-): 3-hydroxyphloridzin; Al3+ (67.81% residual activity at 5 mM); Ca2+ (54.21% residual activity at 5 mM); Co2+ (complete inhibition at 5 mM); Cu2+ (complete inhibition at 5 mM); Fe3+ (60.78% residual activity at 5 mM); Mn2+ (47.41% residual activity at 5 mM); negligible inhibition by uridine, K+, Ni2+, and Ba2+; N-ethylmaleimide (20.53% residual activity at 1 mM); p-hydroxymercuribenzoate (18.45% residual activity at 1 mM); trilobatin; UDP (complete inhibition at 5 mM); UMP
IC50: 0.01 mM for Cu2+ (at pH 7.5 and 30°C); 0.05 mM for Co2+ (at pH 7.5 and 30°C); 0.1 mM for UDP (at pH 7.5 and 30°C); 0.24 mM for p-hydroxymercuribenzoate (at pH 7.5 and 30°C); 0.28 mM for N-ethylmaleimide (at pH 7.5 and 30°C); 2.5 mM for 3-hydroxyphloridzin (at pH 7.5 and 30°C); 3 mM for trilobatin (at pH 7.5 and 30°C); 4 mM for UMP (at pH 7.5 and 30°C); 4.5 mM for Mn2+ (at pH 7.5 and 30°C); 5.5 mM for Ca2+ (at pH 7.5 and 30°C); 6.5 mM for Fe3+ (at pH 7.5 and 30°C); 8 mM for Al3+ (at pH 7.5 and 30°C)
KM: 0.0005 mM for phloretin (with UDP-alpha-D-glucose as cosubstrate, at pH 7.5 and 30°C); 0.00106 mM for quercetin (with ADP-alpha-D-glucose as cosubstrate, at pH 7.5 and 30°C); 0.00181 mM for quercetin (with UDP-alpha-D-galactose as cosubstrate, at pH 7.5 and 30°C); 0.00209 mM for kaempferol (with UDP-alpha-D-glucose as cosubstrate, at pH 7.5 and 30°C); 0.0024 mM for isoliquiritigenin (with UDP-alpha-D-glucose as cosubstrate, at pH 7.5 and 30°C); 0.00289 mM for luteolin (with UDP-alpha-D-glucose as cosubstrate, at pH 7.5 and 30°C); 0.00409 mM for phloretin (with ADP-alpha-D-glucose as cosubstrate, at pH 7.5 and 30°C); 0.00753 mM for UDP-alpha-D-glucose (with phloretin as cosubstrate, at pH 7.5 and 30°C); 0.01457 mM for ADP-alpha-D-glucose (with quercetin as cosubstrate, at pH 7.5 and 30°C); 0.02619 mM for UDP-alpha-D-galactose (with quercetin as cosubstrate, at pH 7.5 and 30°C); 0.03043 mM for UDP-alpha-D-glucose (with kaempferol as cosubstrate, at pH 7.5 and 30°C); 0.03619 mM for UDP-alpha-D-glucose (with isoliquiritigenin as cosubstrate, at pH 7.5 and 30°C); 0.04259 mM for UDP-alpha-D-glucose (with luteolin as cosubstrate, at pH 7.5 and 30°C); 0.05867 mM for ADP-alpha-D-glucose (with phloretin as cosubstrate, at pH 7.5 and 30°C)
kcat: 2.95 s-1 for phloretin (with ADP-alpha-D-glucose as cosubstrate, at pH 7.5 and 30°C); 3.24 s-1 for luteolin (with UDP-alpha-D-glucose as cosubstrate, at pH 7.5 and 30°C); 4.35 s-1 for isoliquiritigenin (with UDP-alpha-D-glucose as cosubstrate, at pH 7.5 and 30°C); 5.65 s-1 for kaempferol (with UDP-alpha-D-glucose as cosubstrate, at pH 7.5 and 30°C); 6.18 s-1 for quercetin (with UDP-alpha-D-glucose as cosubstrate, at pH 7.5 and 30°C); 7.41 s-1 for quercetin (with ADP-alpha-D-glucose as cosubstrate, at pH 7.5 and 30°C); 9.87 s-1 for phloretin (with UDP-alpha-D-glucose as cosubstrate, at pH 7.5 and 30°C); 14.57 s-1 for ADP-alpha-D-glucose (with quercetin as cosubstrate, at pH 7.5 and 30°C); 21.33 s-1 for UDP-alpha-D-glucose (with phloretin as cosubstrate, at pH 7.5 and 30°C); 26.19 s-1 for UDP-alpha-D-galactose (with quercetin as cosubstrate, at pH 7.5 and 30°C); 30.43 s-1 for UDP-alpha-D-glucose (with kaempferol as cosubstrate, at pH 7.5 and 30°C); 36.19 s-1 for UDP-alpha-D-glucose (with isoliquiritigenin as cosubstrate, at pH 7.5 and 30°C); 42.59 s-1 for UDP-alpha-D-glucose (with luteolin as cosubstrate, at pH 7.5 and 30°C); 58.67 s-1 for ADP-alpha-D-glucose (with phloretin as cosubstrate, at pH 7.5 and 30°C)
kcat/KM: 80 mM-1 s-1 for ADP-alpha-D-glucose (with phloretin as cosubstrate, at pH 7.5 and 30°C); 140 mM-1 s-1 for UDP-alpha-D-glucose (with luteolin as cosubstrate, at pH 7.5 and 30°C); 240 mM-1 s-1 for UDP-alpha-D-glucose (with isoliquiritigenin as cosubstrate, at pH 7.5 and 30°C); 360 mM-1 s-1 for UDP-alpha-D-glucose (with kaempferol as cosubstrate, at pH 7.5 and 30°C); 500 mM-1 s-1 for UDP-alpha-D-galactose (with quercetin as cosubstrate, at pH 7.5 and 30°C); 720 mM-1 s-1 for phloretin (with ADP-alpha-D-glucose as cosubstrate, at pH 7.5 and 30°C); 1040 mM-1 s-1 for ADP-alpha-D-glucose (with quercetin as cosubstrate, at pH 7.5 and 30°C); 1120 mM-1 s-1 for luteolin (with UDP-alpha-D-glucose as cosubstrate, at pH 7.5 and 30°C); 1810 mM-1 s-1 for isoliquiritigenin (with UDP-alpha-D-glucose as cosubstrate, at pH 7.5 and 30°C); 2700 mM-1 s-1 for kaempferol (with UDP-alpha-D-glucose as cosubstrate, at pH 7.5 and 30°C); 2830 mM-1 s-1 for UDP-alpha-D-glucose (with phloretin as cosubstrate, at pH 7.5 and 30°C); 5240 mM-1 s-1 for quercetin (with UDP-alpha-D-glucose as cosubstrate, at pH 7.5 and 30°C); 6990 mM-1 s-1 for quercetin (with ADP-alpha-D-glucose as cosubstrate, at pH 7.5 and 30°C); 19730 mM-1 s-1 for phloretin (with UDP-alpha-D-glucose as cosubstrate, at pH 7.5 and 30°C)
Post-translational modification: glycoprotein
Subunits: homodimer (1 * 35200 + 1 * 24900, deglycosylated protein, SDS-PAGE)
Molecular weight: 65300 Da (deglycosylated protein, gel filtration); 70700 Da (native protein, gel filtration)
pH optimum: 8
pH range: 7-9 (up to 80% of its maximal activity remains within the pH range of 7.0-9.0)
Temperature optimum: 30 °C
pH stability: 7-9 (the enzyme remains stable in the pH range of 7.0-9.0 incubated at 30°C for 24 h)
Thermal stability: 25-35 °C (the enzyme remains stable at 25-35°C for 1 h, retains 75% and 45% of its activity after 1 h at 45°C and 55°C, respectively, and is inactivated after 1 h at 65°C)
Stability: purified enzyme exhibits higher activity and stability in Tris/HCl buffer than in potassium phosphate buffer at pH 7.0
Cloning: expressed in Pichia pastoris strain GS115
Purification: DEAE anion exchange chromatography, His-Trap affinity chromatography, and Superdex G75 gel filtration
Names used: P2'GT; phloretin-2'-O-glycosyltransferase

Elejalde-Palmett, C.; Billet, K.; Lanoue, A.; De Craene, J.O.; Glevarec, G.; Pichon, O.; Clastre, M.; Courdavault, V.; St-Pierre, B.; Giglioli-Guivarch, N.; Duge de Bernonville, T.; Besseau, S. Genome-wide identification and biochemical characterization of the UGT88F subfamily in Malus x domestica Borkh (2019), Phytochemistry, 157, 135-144 .
Organisms: Malus domestica
Protein: UGT88F1 (B3TKC8), UGTF8 (S5VDV0) (UGT88F1 (B3TKC8): cv. Golden Delicious; UGTF8 (S5VDV0): cv. Golden Delicious)
Natural substrates and products: UDP-alpha-D-glucose + phloretin -> UDP + phlorizin
Substrates and products: no activity with several flavonoid classes including chalcones which are structurally related to dihydrochalcones, i.e. eriodictyol chalcone, naringenin, eriodictyol, apigenin, luteolin, kaempferol, quercetin, myricetin, catechin, epicatechin, and cyanidin; UDP-alpha-D-glucose + phloretin -> UDP + phlorizin (UGT88F8 shows strict specificity of UGT88F8 for phloretin)
KM: 0.00772 mM for phloretin (pH 7.5, 30°C, recombinant enzyme); 0.01084 mM for UDP-alpha-D-glucose (pH 7.5, 30°C, recombinant enzyme)
kcat: 8.28 s-1 for UDP-alpha-D-glucose (pH 7.5, 30°C, recombinant enzyme); 41.83 s-1 for phloretin (pH 7.5, 30°C, recombinant enzyme)
kcat/KM: 763.8 mM-1 s-1 for UDP-alpha-D-glucose (pH 7.5, 30°C, recombinant enzyme); 5418.4 mM-1 s-1 for phloretin (pH 7.5, 30°C, recombinant enzyme)
Function: evolution (the enzyme belongs to the UDP-glycosyltransferase UGT88F subfamily, subfamily tree, genomic organization of the UGT88F members on chromosome 15 and 8, overview. UGT88F1 is located closer to UGT88F4 on chromosome 15 and both genes share the same orientation. On chromosome 8, UGT88F6, UGT88F7 and UGT88F8 form a physical cluster sharing the same orientation. The Km values of UGT88F8 are 0.0077 mM and 0.0108 mM for phloretin and UDP-glucose, respectively, and are in the same range as UGT88F1 catalytic parameters thus constituting two isoforms. Co-expression patterns of both UGT88F1 and UGT88F8 argue for a redundant function in phlorizin biosynthesis in planta); evolution (the enzyme belongs to the UDP-glycosyltransferase UGT88F subfamily, subfamily tree, genomic organization of the UGT88F members on chromosome 15 and 8, overview. UGT88F1 is located closer to UGT88F4 on chromosome 15 and both genes share the same orientation. On chromosome 8, UGT88F6, UGT88F7 and UGT88F8 form a physical cluster sharing the same orientation. The Km values of UGT88F8 are 7.72 microM and 10.84 microM for phloretin and UDP-glucose, respectively, and are in the same range as UGT88F1 catalytic parameters thus constituting two isoforms. Coexpression patterns of both UGT88F1 and UGT88F8 argue for a redundant function in phlorizin biosynthesis in planta); three-dimensional structure analysis, modeling, and structure-function relationship, overview; physiological function (involvement of the enzyme in phlorizin (i.e. phloridzin or phloretin 2'-O-glucoside) synthesis, the main apple tree dihydrochalcone); physiological function (involvement of the enzyme in phlorizin (i.e. phloridzin or phloretin 2'-O-glucoside) synthesis, the main apple tree dihydrochalcone. UGT88F1 is able to efficiently glycosylate dihydrochalcones)
Source tissue: leaf
pH optimum: 7.5 (assay at)
Temperature optimum: 30 °C (assay at)
Cloning: gene UGTF1, located on chromosome 15, DNA and amino acid sequence determination and analysis, quantitative RT-PCR expression analysis; gene UGTF8, located on chromosome 8, DNA and amino acid sequence determination and analysis, quantitative RT-PCR expression analysis, recombinant expression of C-terminally His-tagged isozyme UGT88F8 in Saccharomyces cerevisiae strain W303
Purification: recombinant C-terminally His-tagged isozyme UGT88F8 from Saccharomyces cerevisiae strain W303 by nickel affinity chromatography and ultrafiltration
Names used: UGT88F1; UGT88F8